MNXR157260: Fatty acid CoA ligase Phenyl decanoate transport via vectoral Co A coupling

Reaction: PMF [side 1] + Phenyl Decanoyl CoA Phe C100CoA [side 1] + diphosphate [side 1] + AMP [side 1] = PMF [side 2] + 10 Phenyldecanoic acid [side 2] + ATP [side 1] + CoA [side 1]
Not balanced or not checked. Transport between compartments.
Compounds:
- PMF (MNXM01; mnx:PMF), H, charge 1, SMILES [H+]
- Phenyl Decanoyl CoA Phe C100CoA (MNXM1093834; biggM:pdcacoa)
- diphosphate (MNXM11; chebi:33019), HO7P2, charge -3, SMILES [H]OP(=O)([O-])OP(=O)([O-])[O-]
- AMP (MNXM728294; chebi:456215), C10H12N5O7P, charge -2, SMILES NC1=NC=NC2=C1N=CN2[C@@H]1O[C@H](COP(=O)([O-])[O-])[C@@H](O)[C@H]1O
- 10 Phenyldecanoic acid (MNXM1093966; biggM:phedca)
- ATP (MNXM3; chebi:30616), C10H12N5O13P3, charge -4, SMILES NC1=NC=NC2=C1N=CN2[C@@H]1O[C@H](COP(=O)([O-])OP(=O)([O-])OP(=O)([O-])[O-])[C@@H](O)[C@H]1O
- CoA (MNXM727276; chebi:57287), C21H32N7O16P3S, charge -4, SMILES CC(C)(COP(=O)([O-])OP(=O)([O-])OC[C@H]1O[C@@H](N2C=NC3=C2N=CN=C3N)[C@H](O)[C@@H]1OP(=O)([O-])[O-])[C@@H](O)C(=O)NCCC(=O)NCCS

The same reaction in each source database:
- BiGG FACOALP100t2pp (Fatty acid CoA ligase Phenyl decanoate transport via vectoral Co A coupling): AMP C10H12N5O7P [cytosol] + H+ [cytosol] + Diphosphate [cytosol] + Phenyl Decanoyl CoA  Phe C100CoA [cytosol] = ATP C10H12N5O13P3 [cytosol] + Coenzyme A [cytosol] + H+ [periplasm] + 10 Phenyldecanoic acid [periplasm]
